L-alanine degradation III

Organisms with evidence: Candida maltosa, Canis lupus familiaris, Homo sapiens, Rattus norvegicus
Source: MetaCyc

Identifier: ALANINE-DEG3-PWY
Pathway class: L-alanine Degradation
Expected taxonomic range: Eukaryota
References: PMID 16495081, 1992953, 7764540, 15663181, 10762259, 11863375

Summary:
In eukaryotes, L-alanine is degraded through transamination to pyruvate by alanine aminotransferase. Pyruvate is transported into the mitochondrion where it is oxidatively decarboxylated by the pyruvate dehydrogenase complex to carbon dioxide and acetyl-CoA (as shown in the pathway link). Acetyl-CoA enters the TCA cycle.

Biosynthetically, pyruvate is involved in gluconeogenesis (see MetaCyc pathway gluconeogenesis I) and is also a precursor of the pyruvate family of amino acids: alanine, valine, leucine and isoleucine. In plants and bacteria, it is also a precursor of isoprenoids (see MetaCyc pathway methylerythritol phosphate pathway I).

Alanine aminotransferase is a commonly used diagnostic marker in humans. It is produced mainly in the liver and its presence in serum is an indicator of liver disease [PMID 1992953]. The enzyme is present as isozymes in both the cytosol and mitochondrion. Expression of the isozymes varies among tissues and is species-specific (in [PMID 16495081]).

In bacteria, alanine is converted to pyruvate by oxidative deamination ([Gottschalk86]) (see MetaCyc pathway alanine degradation IV). An alanine aminotransferase has been identified in the archaeon Pyrococcus furiosus and is thought to function biosynthetically, transaminating pyruvate with glutamate [PMID 10762259] (see MetaCyc pathway pyruvate fermentation to acetate and alanine.

Reaction steps:
1. L-alanine + 2-oxoglutarate <=> pyruvate + L-glutamate (EC 2.6.1.2; ALANINE-AMINOTRANSFERASE-RXN)
   enzyme: alanine:2-oxoglutarate aminotransferase [Arabidopsis thaliana], encoded by AOAT1 (At1g23310), AOAT2 (At1g70580)
   enzyme: alanine transaminase, gene not recorded
   enzyme: glutamate—pyruvate aminotransferase [Escherichia coli], encoded by alaA (b2290), alaC (b2379); located in cytosol
   enzyme: alanine aminotransferase [Homo sapiens], encoded by GPT (P24298); cofactors: pyridoxal 5'-phosphate; located in cytosol
   enzyme: L-alanine:2-oxoglutarate aminotransferase [Arabidopsis thaliana], encoded by TAA1 (At1g70560); located in cytoplasm
   enzyme: glutamate—pyruvate aminotransferase, gene not recorded (protein glutamate—pyruvate aminotransferase AlaB)
   enzyme: alanine aminotransferase [Pyrococcus furiosus], encoded by aat (Q9P9M8)
   enzyme: alanine transaminase [Panicum miliaceum], encoded by AlaAT-2 (P34106)
   enzyme: alanine aminotransferase [Homo sapiens], encoded by GPT2 (Q8TD30); located in cytosol
   enzyme: alanine aminotransferase [Escherichia coli], encoded by alaB

Genes (10): AOAT1, alaA, GPT, TAA1, aat, AlaAT-2, alaC, GPT2, AOAT2, alaB
